Chorismate biosynthesis in Pectobacterium carotovorum subsp. carotovorum (strain PC1)

Class: Metabolic intermediate biosynthesis

Sub-pathway: chorismate from D-erythrose 4-phosphate and phosphoenolpyruvate
Step 2 of 7: 3-dehydroquinate synthase, gene aroB (PC1_3882), UniProt C6DGD4, EC 4.2.3.4
  7-phospho-2-dehydro-3-deoxy-D-arabino-heptonate = 3-dehydroquinate + phosphate [RHEA:21968]
  Cofactors: Co(2+), Zn(2+), NAD(+)
  Location: Cytoplasm
  Function: Catalyzes the conversion of 3-deoxy-D-arabino-heptulosonate 7-phosphate (DAHP) to dehydroquinate (DHQ).
  Evidence for the pathway: by sequence model
Step 3 of 7: 3-dehydroquinate dehydratase, gene aroQ (PC1_0245), UniProt C6DIK5, EC 4.2.1.10
  3-dehydroquinate = 3-dehydroshikimate + H2O [RHEA:21096]
  Evidence for the pathway: by sequence model
Step 4 of 7: Shikimate dehydrogenase (NADP(+)), gene aroE (PC1_3784), UniProt C6DFR0, EC 1.1.1.25
  shikimate + NADP(+) = 3-dehydroshikimate + NADPH + H(+) [RHEA:17737]
  Evidence for the pathway: by sequence model
Step 5 of 7: Shikimate kinase 2, gene aroL (PC1_0997), UniProt C6DB04, EC 2.7.1.71
  shikimate + ATP = 3-phosphoshikimate + ADP + H(+) [RHEA:13121]
  Cofactors: Mg(2+)
  Location: Cytoplasm
  Evidence for the pathway: by sequence model
Step 6 of 7: 3-phosphoshikimate 1-carboxyvinyltransferase, gene aroA (PC1_1733), UniProt C6DF65, EC 2.5.1.19
  3-phosphoshikimate + phosphoenolpyruvate => 5-O-(1-carboxyvinyl)-3-phosphoshikimate + phosphate [RHEA:21256]
  Location: Cytoplasm
  Evidence for the pathway: by sequence model
Step 7 of 7: Chorismate synthase, gene aroC (PC1_2811), UniProt C6DA85, EC 4.2.3.5
  5-O-(1-carboxyvinyl)-3-phosphoshikimate = chorismate + phosphate [RHEA:21020]
  Cofactors: FMNH2
  Function: Catalyzes the anti-1,4-elimination of the C-3 phosphate and the C-6 proR hydrogen from 5-enolpyruvylshikimate-3-phosphate (EPSP) to yield chorismate, which is the branch point compound that serves as the starting substrate for the three terminal pathways of aromatic amino acid biosynthesis. This reaction introduces a second double bond into the aromatic ring system.
  Evidence for the pathway: by sequence model
